A KEGG ortholog group

## Pathways
map04900 (map04900)
Thyroid hormone signaling pathway (map04919)

## Functional classification
KEGG Orthology (KO) > Brite Hierarchies > Protein families: genetic information processing > Transcription machinery
Transcription machinery > Eukaryotic type > RNA polymerase II system > Mediator complex > Tail

This ortholog is mediator of RNA polymerase II transcription subunit 14.
KEGG ortholog K15156
Symbol: MED14, RGR1

## Genes in model organisms
Homo sapiens (human): MED14
Mus musculus (house mouse): Med14
Drosophila melanogaster (fruit fly): MED14
Caenorhabditis elegans (nematode): rgr-1
Saccharomyces cerevisiae (budding yeast): RGR1
Arabidopsis thaliana (thale cress): SWP
Rattus norvegicus (rat): 103694537, Med14
Danio rerio (zebrafish): med14
Schizosaccharomyces pombe (fission yeast): med14
Oryza sativa japonica (Japanese rice): 4345299, 4346616

## Cross-references
GO: 0030374 0042809 0046966

## References
Baek HJ et al. Human Mediator enhances basal transcription by facilitating recruitment of transcription factor IIB during preinitiation complex assembly. J Biol Chem 281:15172-81 (2006) doi:10.1074/jbc.M601983200
